Pathway figure: Subcellular distribution of the antioxidant network in T
Paper: Trypanosoma cruzi Antioxidant Enzymes As Virulence Factors in Chagas Disease. Lucía Piacenza, et al. Antioxid Redox Signal. 2013 Sep 1;19(7):723-734. PMC3739954, FIG. 4

Caption: Subcellular distribution of the antioxidant network in T. cruzi. The antioxidant network of T. cruzi is formed by a number of enzymes and nonenzymatic redox-active molecules distributed in the endoplasmic recticulum, glycosomes, mitochondrion, and cytosol. The final electron donor for all the enzymatic systems is the NADPH derived from the pentose phosphate pathway (PPP). The reducing equivalents are funneled through the trypanothione [T(SH)2], glutathione (GSH), ascorbate (ASC), and/or tryparedoxin (TXN) redox systems. Endoplasmic reticulum: Hydrogen peroxide (H2O2) is metabolized by an ascorbate-dependent hemoperoxidase (APX) using ASC as the electron donor. Dehidroascorbate (DHA) is thought to be reduced by a direct reaction with T(SH)2. H2O2 in the presence of redox-active metals can initiate lipoperoxidation reactions that generate organic hydroperoxides (LOOH), which are substrates of GSH-dependent-peroxidase II (GPX-II) that uses GSH. T(SH)2 reduces oxidized glutathione (GSSG) to GSH, while trypanothione reductase (TR) reduces oxidized trypanothione (TS2). Mitochondrion: the electron transport chain (Complex II: succinate dehydrogenase, CII; Complex III: ubiquinol-cytochrome c reductase, CIII and Complex IV: cytochrome c oxidase, CIV) is a principal site for superoxide (O2•−, blue sphere) formation mainly at CIII. The mitochondrial isoform of FeSODA catalyzes the dismutation of O2•− to H2O2. When host-derived •NO (gray sphere) reaches the mitochondrion, it inhibits mitochondrial respiration at CIV (with an enhanced production of O2•− by CIII) by outcompeting FeSODA for O2•− to form ONOO− (green sphere). Mitochondrial peroxiredoxin (MPX) catalytically decomposes H2O2 and/or ONOO− probably uses reduced TXN (TXNR) and T(SH)2 as the reducing substrate (dashed arrows). Cytosol: The antioxidant enzymes in the cytosol include cytosolic peroxiredoxin (CPX), FeSODB, and GPX-I. T(SH)2 is synthesized from two molecules of GSH and one spermidine in a reaction catalyzed by the enzyme trypanothione synthetase (TS). The oxidative branch of the PPP is induced in the metacyclic trypomastiogote, ensuring the provision of reducing equivalents from NADPH (). The size of the spheres for •NO, ONOO−, and O2•− illustrates the diffusional capabilities of the oxidants. Glucose-6-phosphate dehydrogenase (G6P-DH); nitrite (NO2−). Adapted from Piacenza et al. (). To see this illustration in color, the reader is referred to the web version of this article at www.liebertonline.com/ars
